Birc7 (MGI:MGI:2676458)
GO-CAM causal activity model. Organism: Mus musculus.

Annotated activities:
- Birc7 acts causally upstream of or within lens development in camera-type eye [mutant phenotype: PMID 26218911]
- Birc7 acts causally upstream of or within negative regulation of apoptotic process [automatically integrated combinatorial: PMID 12819136]